beraprost
Rattus norvegicus, Comparative Toxicogenomics Database, MeSH C048081

Interactions in context:
- beraprost inhibits the reaction [Hydrochloric Acid results in increased expression of HMOX1 protein] (PMID 18617559)
